Organism: Homo sapiens
Source: HTRIdb
Content: experimentally verified transcription factor binding to human genes, grouped by technique and paper

Avidin/Biotin-conjugated DNA Binding Assay, PMID 12057991 (1):
PTGS2

Chromatin Immunoprecipitation, PMID 12446585 (1):
- PGR (progesterone receptor)

Chromatin Immunoprecipitation, PMID 17321721 (1):
TP53

Chromatin Immunoprecipitation, PMID 17510314 (1):
- PLAUR (plasminogen activator, urokinase receptor)

Chromatin Immunoprecipitation, PMID 18625220 (2):
PPARD, PPARA

Chromatin Immunoprecipitation, PMID 19553068 (1):
VEGFA

Electrophoretic Mobility Shift Assay, PMID 11912197 (1):
- GCLC (glutamate-cysteine ligase catalytic subunit)

Electrophoretic Mobility Shift Assay, PMID 12622720 (1):
- MMP12 (matrix metallopeptidase 12)

Electrophoretic Mobility Shift Assay, PMID 12737630 (1):
CYP2J2

Electrophoretic Mobility Shift Assay, PMID 12946272 (1):
- NAT1 (N-acetyltransferase 1)

Electrophoretic Mobility Shift Assay, PMID 14672732 (1):
CCND1

Electrophoretic Mobility Shift Assay, PMID 15090544 (1):
MMP1

Electrophoretic Mobility Shift Assay, PMID 15870692 (1):
- NTRK1 (neurotrophic receptor tyrosine kinase 1)

Electrophoretic Mobility Shift Assay, PMID 18641343 (1):
- IFNG (interferon gamma)

Electrophoretic Mobility Shift Assay, PMID 19103645 (1):
IGF1

Electrophoretic Mobility Shift Assay, PMID 19132242 (1):
CXCL8

Electrophoretic Mobility Shift Assay, PMID 19164283 (1):
EZR

Electrophoretic Mobility Shift Assay, PMID 19487245 (1):
- UGT2B15 (UDP glucuronosyltransferase family 2 member B15)

Electrophoretic Mobility Shift Assay, PMID 21044622 (1):
PON1

Electrophoretic Mobility Shift Assay, PMID 8015372 (1):
APP

Electrophoretic Mobility Shift Assay, PMID 8468462 (1):
IL2

Electrophoretic Mobility Shift Assay, PMID 8649405 (1):
- ITGAX (integrin subunit alpha X)

Electrophoretic Mobility Shift Assay, PMID 8688489 (1):
- IL1A (interleukin 1 alpha)

Electrophoretic Mobility Shift Assay, PMID 9058597 (1):
- NQO1 (NAD(P)H quinone dehydrogenase 1)

Electrophoretic Mobility Shift Assay, PMID 9651321 (1):
CSTA

Transcription factor: JUN (Jun proto-oncogene, AP-1 transcription factor subunit)
